Thiosulfate sulfurtransferase (gene TST, UniProt Q16762, HMDBP01056, locus 22q13.1); also called Rhodanese

Organism: Homo sapiens
EC: 2.8.1.1
Location: Mitochondrion matrix
General function: Involved in thiosulfate sulfurtransferase activity
Specific function: Formation of iron-sulfur complexes, cyanide detoxification or modification of sulfur-containing enzymes. Other thiol compounds, besides cyanide, can act as sulfur ion acceptors. Also has weak mercaptopyruvate sulfurtransferase (MST) activity (By similarity). Together with MRPL18, acts as a mitochondrial import factor for the cytosolic 5S rRNA. Only the nascent unfolded cytoplasmic form is able to bind to the 5S rRNA.
Domains: Rhodanese (PF00581)

Reactions
reaction R01931 (experimental data)
reaction R03105 (experimental data)
reaction R03106 (experimental data)

Associated metabolites
Fe2+; Thiosulfate; Cyanide; Sulfite; Thiocyanate; Hydrogen cyanide; 3-Mercaptopyruvic acid; Pyruvic acid

Pathways
Cysteine and methionine metabolism (map00270); Sulfur relay system (map04122)

Gene Ontology
Biological process: sulfur amino acid catabolic process; rRNA import into mitochondrion; sulfide oxidation, using sulfide:quinone oxidoreductase; cyanate catabolic process
Cellular component: mitochondrial inner membrane; mitochondrial matrix; plasma membrane
Function: catalytic activity; transferase activity; transferase activity, transferring sulfur-containing groups; sulfurtransferase activity; thiosulfate sulfurtransferase activity
Molecular function: thiosulfate sulfurtransferase activity; 5S rRNA binding
Process: establishment of localization; transport; ion transport; anion transport; inorganic anion transport; sulfate transport

References
PMID 14702039, PMID 15489334, PMID 19608861, PMID 10591208, PMID 12665801, PMID 15461802, PMID 9070219